MNXR157723: Galactolipid galactosyltransferase(18:1(9Z)/16:3(6Z,9Z,12Z))

Reaction: 1,2-Diacyl-sn-glycerol(20:5(5Z,8Z,11Z,14Z,17Z)/16:3(6Z,9Z,12Z)) (MNXM1091566) + Digalactosyl-diacylglycerol(18:1(9Z)/16:3(6Z,9Z,12Z)) (MNXM1092842) = 1,2-Diacyl-3-O-galactosyl-sn-glycerol(18:1(9Z)/16:3(6Z,9Z,12Z)) (MNXM1093375) + 1,2-Diacyl-3-O-galactosyl-sn-glycerol(20:5(5Z,8Z,11Z,14Z,17Z)/16:3(6Z,9Z,12Z)) (MNXM1093380)
Not balanced or not checked.
Compounds:
- 1,2-Diacyl-sn-glycerol(20:5(5Z,8Z,11Z,14Z,17Z)/16:3(6Z,9Z,12Z)) (MNXM1091566; biggM:12dgr205n3163n4)
- Digalactosyl-diacylglycerol(18:1(9Z)/16:3(6Z,9Z,12Z)) (MNXM1092842; biggM:dgdg1819Z163n4)
- 1,2-Diacyl-3-O-galactosyl-sn-glycerol(18:1(9Z)/16:3(6Z,9Z,12Z)) (MNXM1093375; biggM:mgdg1819Z163n4)
- 1,2-Diacyl-3-O-galactosyl-sn-glycerol(20:5(5Z,8Z,11Z,14Z,17Z)/16:3(6Z,9Z,12Z)) (MNXM1093380; biggM:mgdg205n3163n4)

The same reaction in each source database:
- BiGG GGGT_OLE_HDTE_16_h (Galactolipid galactosyltransferase(18:1(9Z)/16:3(6Z,9Z,12Z))): Digalactosyl-diacylglycerol(18:1(9Z)/16:3(6Z,9Z,12Z)) + 1,2-Diacyl-sn-glycerol(20:5(5Z,8Z,11Z,14Z,17Z)/16:3(6Z,9Z,12Z)) = 1,2-Diacyl-3-O-galactosyl-sn-glycerol(18:1(9Z)/16:3(6Z,9Z,12Z)) + 1,2-Diacyl-3-O-galactosyl-sn-glycerol(20:5(5Z,8Z,11Z,14Z,17Z)/16:3(6Z,9Z,12Z))
